Candidate Homo sapiens genes, from OCR of the figure and alias matching: NIN, IFNG, TNF, CUL1, SKP1, RHOA, FST

Caption: Epimutation-associated genes and correlated BMP pathway. The genes having associated epimutations in the signaling pathway presented for the different species are identified as FUL (purple), SCA (green), PAR (blue), and CRA (red) colored boxed genes.
Paper: Epigenetics and the Evolution of Darwin’s Finches. Michael K. Skinner, et al. Genome Biol Evol. 2014 Aug;6(8):1972-1989. PMC4159007, F7
Pathway figure: Epigenetics and the Evolution of Darwin’s Finches
